Regulon: Rv3173c regulon
Organism: Mycobacterium tuberculosis H37Rv
Source: Abasy Atlas
Regulator gene: TetR/Acr family transcriptional regulator

Activated targets (1):
- Rv3173c, TetR/Acr family transcriptional regulator: weak evidence

Targets with no stated sign (7):
- fbpA, diacylglycerol acyltransferase/mycolyltransferase Ag85A: weak evidence
- Rv0320, hypothetical protein: weak evidence
- espA, ESX-1 secretion-associated protein EspA: weak evidence
- mesT, epoxide hydrolase MesT: weak evidence
- rpoB, DNA-directed RNA polymerase subunit beta: weak evidence
- Rv3177, peroxidase: weak evidence
- Rv3174, short-chain dehydrogenase/reductase: weak evidence
